IMMT: innate immunity interactions
Curated in InnateDB. Organism: Homo sapiens.

- EZH2 interacts with IMMT (physical association). anti bait coimmunoprecipitation, epithelial cell, prostate gland, PMID 24457600; affinity chromatography technology, PMID 24457600
- SUZ12 interacts with IMMT (physical association). anti bait coimmunoprecipitation, epithelial cell, prostate gland, PMID 24457600; affinity chromatography technology, PMID 24457600